Pathway figure: Physiological Regulation of Isocitrate Dehydrogenase and the Role of 2-Oxoglutarate in Prochlorococcus sp. Strain PCC 9511
Paper: Physiological Regulation of Isocitrate Dehydrogenase and the Role of 2-Oxoglutarate in Prochlorococcus sp. Strain PCC 9511. María Agustina Domínguez-Martín, et al. PLoS One. 2014;9(7):e103380. PMC4111581, F1

Caption: 2-OG, produced from isocitrate in the TCA cycle, can be used by all cyanobacteria as backbone to incorporate ammonium, through the GS/GOGAT pathway. Alternatively, the majority of cyanobacteria can transform 2-OG to succinic semialdehyde, and later to succinate, through reactions catalyzed by 2-OG decarboxylase (2-OGDC) and succinic semialdehyde dehydrogenase (SSADH), respectively . These reactions (shown in grey) are missing in marine Synechococcus and Prochlorococcus strains.
